Caldesmon
KEGG compound C00759

[Reactions]
* ATP + Caldesmon <=> ADP + Caldesmon phosphate (R02884, EC 2.7.11.17)
* Caldesmon phosphate + H2O <=> Caldesmon + Orthophosphate (R02885, EC 3.1.3.55)

[Comment]
* Generic compound in reaction hierarchy

[Cross-references]
* PubChem: 4021
